ARMC12 (Homo sapiens): relations recorded in Comparative Toxicogenomics Database
This database curates links between chemicals and genes. Its gene-to-gene pairs are inferred by rule, often only because both genes are linked to the same chemical, so the cited papers may not show a direct effect.

ARMC12 is affected by 17beta-hydroxy-5alpha-androstan-3-one [PMID 29581250]; 3-methylcholanthrene [PMID 20348232]; 4,4'-sulfonyldiphenol [PMID 31601247]; benzo[a]pyrene [PMID 32234424]; bis(2-ethylhexyl) phthalate [PMID 31163220]; ethylparaben [PMID 37690743]; fulvestrant [PMID 31601247]; paracetamol [PMID 26690555]; silicon dioxide [PMID 25895662].
ARMC12 is in a complex with AHR.